Pathway: L-histidine degradation into L-glutamate
Organism: Rhodococcus jostii (strain RHA1)

Class: Amino-acid degradation

Sub-pathway: N-formimidoyl-L-glutamate from L-histidine
Step 3 of 3: Imidazolonepropionase, gene hutI (RHA1_ro04641), UniProt Q0S7Q9, EC 3.5.2.7
  4-imidazolone-5-propanoate + H2O = N-formimidoyl-L-glutamate [RHEA:23660]
  Cofactors: Zn(2+), Fe(3+)
  Location: Cytoplasm
  Evidence for the pathway: by sequence model

Sub-pathway: L-glutamate from N-formimidoyl-L-glutamate (hydrolase route)
Step 1 of 1: Formimidoylglutamase, gene hutG (RHA1_ro04640), UniProt Q0S7R0, EC 3.5.3.8
  N-formimidoyl-L-glutamate + H2O = formamide + L-glutamate [RHEA:22492]
  Cofactors: Mn(2+)
  Function: Catalyzes the conversion of N-formimidoyl-L-glutamate to L-glutamate and formamide.
  Evidence for the pathway: by sequence model
